Relations between molecules in a Homo sapiens pathway from INOH.
Pathway Commons derived these pairs by rule from the database's reactions. Any PMIDs belong to those reactions, and may not test the pair. Where INOH names a whole class, such as kinases, every member is listed, tested or not.

- MAP2K2 changes the state of MAPK10 [PMID 11094261, 11460167, 12217523, 12461567, 12620219, 14665666 and 2 more]; MAPK13 [PMID 11460167, 12217523, 12620219, 14665666].
- MAP2K3 changes the state of MAPK10 [PMID 11460167, 12217523, 12620219, 14665666]; MAPK13 [PMID 9790884, 10066767, 10201954, 11460167, 12217523, 12620219 and 23 more]; MAPK14 [PMID 7535770, 7592586, 7693711, 7839144, 7914033, 7997261 and 397 more].
- MAP2K4 changes the state of MAPK10 [PMID 8878481, 9162092, 9362518, 10318845, 10748139, 11062067 and 69 more]; MAPK13 [PMID 11460167, 12217523, 12620219, 14665666]; MAPK14 [PMID 7592586, 7693711, 7839144, 7914033, 7997261, 8622669 and 374 more]; MAPK8 [PMID 7600581, 7600582, 7652575, 7839144, 7992057, 8137421 and 302 more]; MAPK9 [PMID 7600581, 7600582, 7992057, 8878481, 9162092, 9305638 and 123 more].
- MAP2K6 changes the state of MAPK14 [PMID 7535770, 7592586, 7693711, 7839144, 7914033, 7997261 and 403 more].
- MAP2K7 changes the state of MAPK8 [PMID 7839144, 8137421, 8878481, 9162092, 9312068, 9362518 and 250 more].
- MAPK10 changes the state of JUN [PMID 7600582, 7992057, 9184210, 9305638, 9315636, 9407028 and 28 more].
- MAPK8 changes the state of JUN [PMID 1496019, 1922387, 7600582, 7652575, 7737130, 7744008 and 198 more].
- MAPK9 changes the state of JUN [PMID 1496019, 1922387, 7486667, 7600582, 7737130, 7744008 and 178 more].
- MAP2K1 controls phosphorylation of MAPK10, MAPK8, MAPK9 [PMID 11094261, 11460167, 12217523, 12461567, 12620219, 14665666 and 2 more]; MAPK11, MAPK12, MAPK13 [PMID 11460167, 12217523, 12620219, 14665666]; MAPK14 [PMID 7592586, 7693711, 7839144, 7914033, 7997261, 8622669 and 21 more].
- MAP2K2 controls phosphorylation of MAPK10, MAPK8, MAPK9 [PMID 11094261, 11460167, 12217523, 12461567, 12620219, 14665666 and 2 more]; MAPK11, MAPK12, MAPK13, MAPK14 [PMID 11460167, 12217523, 12620219, 14665666].
- MAP2K3 controls phosphorylation of MAPK10, MAPK8, MAPK9 [PMID 11460167, 12217523, 12620219, 14665666]; MAPK11 [PMID 7535770, 7592586, 8622669, 8636072, 8798750, 9169478 and 28 more]; MAPK12 [PMID 9790884, 11238375, 11460167, 12217523, 12620219, 14665666 and 3 more]; MAPK13 [PMID 9790884, 10066767, 10201954, 11460167, 12217523, 12620219 and 23 more]; MAPK14 [PMID 7535770, 7592586, 7693711, 7839144, 7914033, 7997261 and 397 more].
- MAP2K4 controls phosphorylation of MAPK10 [PMID 8878481, 9162092, 9362518, 10318845, 10748139, 11062067 and 68 more]; MAPK11, MAPK12, MAPK13 [PMID 11460167, 12217523, 12620219, 14665666]; MAPK14 [PMID 7592586, 7693711, 7839144, 7914033, 7997261, 8622669 and 374 more]; MAPK8 [PMID 7600581, 7600582, 7652575, 7839144, 7992057, 8137421 and 301 more]; MAPK9 [PMID 7600581, 7600582, 7992057, 8878481, 9162092, 9305638 and 122 more].
- MAP2K5 controls phosphorylation of MAPK10, MAPK11, MAPK12, MAPK13, MAPK14, MAPK8, MAPK9 [PMID 11460167, 12217523, 12620219, 14665666].
- MAP2K6 controls phosphorylation of MAPK10, MAPK9 [PMID 11274345, 11460167, 12217523, 12620219, 14665666]; MAPK11 [PMID 7535770, 7592586, 7693711, 8622669, 8633070, 8636072 and 35 more]; MAPK12 [PMID 7693711, 8633070, 8663524, 9430721, 9790884, 10066767 and 39 more]; MAPK13 [PMID 7693711, 8633070, 8663524, 9430721, 10066767, 10201954 and 28 more]; MAPK14 [PMID 7535770, 7592586, 7693711, 7839144, 7914033, 7997261 and 403 more]; MAPK8 [PMID 7600581, 7600582, 7652575, 8805275, 8910292, 9108083 and 23 more].
- MAP2K7 controls phosphorylation of MAPK10 [PMID 8878481, 9162092, 9362518, 10318845, 10748139, 11062067 and 53 more]; MAPK11, MAPK12, MAPK13, MAPK14 [PMID 11460167, 12217523, 12620219, 14665666]; MAPK8 [PMID 7839144, 8137421, 8878481, 9162092, 9312068, 9362518 and 249 more]; MAPK9 [PMID 8878481, 9162092, 9362518, 10318845, 10748139, 11062067 and 94 more].
- MAPK10 controls phosphorylation of JUN [PMID 7600582, 7992057, 9184210, 9305638, 9315636, 9407028 and 28 more].
- MAPK8 controls phosphorylation of JUN [PMID 1496019, 1922387, 7600582, 7652575, 7737130, 7744008 and 188 more].
- MAPK9 controls phosphorylation of JUN [PMID 1496019, 1922387, 7486667, 7600582, 7737130, 7744008 and 178 more].

Genes (15): JUN, MAP2K1, MAP2K2, MAP2K3, MAP2K4, MAP2K5, MAP2K6, MAP2K7, MAPK10, MAPK11, MAPK12, MAPK13, MAPK14, MAPK8, MAPK9

Pathway: JNK cascade ( IL-1 signaling pathway (through JNK cascade) )